Organism: Mus musculus

Ligands in cell-cell communication lists:
1. Igf1 (Insulin-like growth factor 1): listed by CellChatDB v2, LIANA mouse consensus; IGF signalling; secreted signaling; PMID 28190785, 28873464
2. Igf2 (Insulin-like growth factor 2): listed by CellChatDB v2, LIANA mouse consensus; IGF signalling; secreted signaling; PMID 28190785, 28873464
3. Lama1 (Laminin subunit alpha-1): listed by CellChatDB v2, LIANA mouse consensus; LAMININ signalling; ecm-receptor; KEGG: mmu04512
4. Lama2 (Laminin subunit alpha-2): listed by CellChatDB v2, LIANA mouse consensus; LAMININ signalling; ecm-receptor; KEGG: mmu04512
5. Lama3 (Laminin subunit alpha-3): listed by CellChatDB v2, LIANA mouse consensus; LAMININ signalling; ecm-receptor; KEGG: mmu04512
6. Lama4 (Laminin subunit alpha-4): listed by CellChatDB v2, LIANA mouse consensus; LAMININ signalling; ecm-receptor; KEGG: mmu04512
7. Lama5 (Laminin subunit alpha-5): listed by CellChatDB v2, LIANA mouse consensus; LAMININ signalling; ecm-receptor; KEGG: mmu04512
8. Lamb1 (Laminin subunit beta-1): listed by CellChatDB v2, LIANA mouse consensus; LAMININ signalling; ecm-receptor; KEGG: mmu04512
9. Lamb2 (Laminin subunit beta-2): listed by CellChatDB v2, LIANA mouse consensus; LAMININ signalling; ecm-receptor; KEGG: mmu04512
10. Lamb3 (Laminin subunit beta-3): listed by CellChatDB v2, LIANA mouse consensus; LAMININ signalling; ecm-receptor; KEGG: mmu04512
11. Lamc1 (Laminin subunit gamma-1): listed by CellChatDB v2, LIANA mouse consensus; LAMININ signalling; ecm-receptor; KEGG: mmu04512
12. Lamc2 (Laminin subunit gamma-2): listed by CellChatDB v2, LIANA mouse consensus; LAMININ signalling; ecm-receptor; KEGG: mmu04512
13. Lamc3 (Laminin subunit gamma-3): listed by CellChatDB v2, LIANA mouse consensus; LAMININ signalling; ecm-receptor; KEGG: mmu04512
14. Lam|Lama5|Lamb1|Lamc2: listed by Baccin 2020; ecm ligand; curators' verdict: correct; PMID 16988024
15. Nrg1 (Pro-neuregulin-1, membrane-bound isoform): listed by CellChatDB v2; NRG signalling; secreted signaling; PMID 20682778

Receptor: Itga6+Itgb4